MYCBPAP (MYCBP associated protein)
Signalling relations curated in SPIKE. Organism: Homo sapiens.

Interacts with: MYCBP (IP) [PMID 16189514]; CDK19 (IP) [PMID 17353931]; CASP4 (IP) [PMID 17353931]; PRKAR2A (IP) [PMID 16189514]; AMY1C (IP) [PMID 12151104]